Protein: MAP2K6 (mitogen-activated protein kinase kinase 6)
Species: Homo sapiens
Database: PhosphoSitePlus regulatory sites
Protein type: EC 2.7.12.2; KINASE; Kinase, protein; Protein kinase, STE; Protein kinase, dual-specificity (non-receptor)
UniProt: P52564

Modified sites with a known effect (7):
- S151 phosphorylation: ISGYLVDsVAKTIDA | domain Pkinase | function: enzymatic activity, induced | PMID 8621675
- T155 phosphorylation: LVDSVAKtIDAGCKP | domain Pkinase | function: enzymatic activity, induced | PMID 8621675
- S207 phosphorylation: ISGYLVDsVAKTIDA | domain Pkinase | function: enzymatic activity, inhibited; enzymatic activity, induced; phosphorylation | process: transcription, induced; signaling pathway regulation | PMID 11460167; 21878628; 37689067; 8622669
- S207 acetylation: ISGYLVDsVAKTIDA | domain Pkinase | function: enzymatic activity, inhibited; phosphorylation | note: yopJ inhibits MKK6 phosphorylation and its enzymatic activation in vitro | PMID 16728640
- T211 phosphorylation: LVDSVAKtIDAGCKP | domain Pkinase | function: enzymatic activity, induced; phosphorylation | process: transcription, induced; signaling pathway regulation | PMID 11460167; 8622669
- T211 acetylation: LVDSVAKtIDAGCKP | domain Pkinase | function: enzymatic activity, inhibited; phosphorylation | note: yopJ inhibits MKK6 phosphorylation and its enzymatic activation in vitro | PMID 16728640
- Y219 phosphorylation: IDAGCKPyMAPERIN | domain Pkinase | function: molecular association, regulation | protein binding: RAC1 (induced) | note: enhances Rac-GTPase activity and inhibits NADPH oxidase activity in vivo | PMID 17854274
